HPGDS, hematopoietic prostaglandin D synthase (Macaca mulatta)
============================================================

Lipid-related gene in the LIPID MAPS Proteome Database (LMP014226). Gene ID 705227. UniProt F6Z1G0.

Synonyms: PGDS; GSTS1;
Alternate names: hematopoietic prostaglandin D synthase; glutathione S-transferase S1; prostaglandin D2 synthase, hematopoietic;
Map Location: chromosome:5
Similarity: Belongs to the GST superfamily.
KEGG pathways: Arachidonic acid metabolism; Metabolic pathways
GO function: calcium ion binding (IEA); magnesium ion binding (IEA); prostaglandin-D synthase activity (IEA); transferase activity (IEA)
GO process: prostaglandin metabolic process (IEA)
Domains: Glutathione S-transferase, C-terminal; Glutathione S-transferase, C-terminal-like; Glutathione S-transferase, N-terminal; Thioredoxin-like fold